Pathway engineering strategies for improved product yield in yeast-based industrial ethanol production
Pathway engineering strategies for improved product yield in yeast-based industrial ethanol production. Aafke C.A. van Aalst, et al. Synth Syst Biotechnol. 2022 Mar;7(1):554-566. PMC8792080, F2

Schematic representation of energy metabolism in S. cerevisiae and strategies to improve ethanol yield on sugar. A: Alcoholic fermentation of glucose or fructose. B: Maintenance energy requirements can be increased by presence of weak organic acids in culture medium. C: The net ATP yield (mol ATP/mol glucose equivalent) of maltose utilization is lower than that of glucose, since maltose transport is proton coupled, whereas glucose is transported via facilitated diffusion. D: Plasma membrane ATPase exports protons at the cost of ATP. E: Example of a futile cycle, e.g. a set of reactions that leads to net hydrolysis of ATP, that can be introduced in order to enforce ‘ATP wasting’. F: The Enter-Doudoroff glycolytic pathway yields only 1 ATP per glucose equivalent, instead of 2 ATP. G: Intracellular targeting of invertase (iSuc2) combined with uptake of sucrose by proton symport (left) lowers the ATP yield compared to wildtype S. cerevisiae, where sucrose is hydrolyzed extracellularly, after which the resulting monosaccharides are taken up via facilitated diffusion (right).
